ITGB8: innate immunity interactions
Curated in InnateDB. Organism: Homo sapiens.

- CTNNB1 interacts with ITGB8 (physical association; ITGB8 dna). chromatin immunoprecipitation assay, epithelial cell, breast adenocarcinoma cell line, PMID 26515729